iECSP_1301: Murein Biosynthesis
Organism: Escherichia coli O157:H7 str. TW14359
15 reactions and 10 genes.

reaction | equation | compartment | EC | gene rule | PMID
MPTG: Murein polymerizing transglycosylase | 2 Undecaprenyl-diphospho-N-acetylmuramoyl-(N-acetylglucosamine)-L-ala-D-glu-meso-2,6-diaminopimeloyl-D-ala-D-ala [cytosol] => 2 H+ [cytosol] + Two linked disacharide pentapeptide murein units (uncrosslinked, middle of chain) [periplasm] + 2 Undecaprenyl diphosphate [cytosol] | several | - | (mrcA and yceN) or (mrcB and yceN) or (yceN and pbpC) | -
MCTP1App: Murein crosslinking transpeptidase 1A:(A2pm->D-ala) (periplasm) | Two linked disacharide pentapeptide murein units (uncrosslinked, middle of chain) => D-Alanine + Two disacharide linked murein units, pentapeptide crosslinked tetrapeptide (A2pm->D-ala) (middle of chain) | periplasm | - | ftsI or mrdA or mrcB or mrcA | -
MDDCP1pp: Murein D,D-carboxypeptidase (murein5px4p) (periplasm) | H2O + Two disacharide linked murein units, pentapeptide crosslinked tetrapeptide (A2pm->D-ala) (middle of chain) => D-Alanine + Two disacharide linked murein units, tetrapeptide corsslinked tetrapeptide (A2pm->D-ala) (middle of chain) | periplasm | 3.4.16.4 | dacA or dacB or dacC or dacD | -
MLDCP1App: Murein L,D-carboxypeptidase (murein5px4p) (periplasm) | H2O + Two disacharide linked murein units, pentapeptide crosslinked tetrapeptide (A2pm->D-ala) (middle of chain) => D-Alanyl-D-alanine + Two disacharide linked murein units, tripeptide crosslinked tetrapeptide (A2pm->D-ala) (middle of chain) | periplasm | 3.4.17.13 | - | -
MCTP1Bpp: Murein crosslinking transpeptidase 1B:(A2pm->A2pm) (periplasm) | Two linked disacharide pentapeptide murein units (uncrosslinked, middle of chain) => D-Alanyl-D-alanine + Two disacharide linked murein units, pentapeptide corsslinked tripeptide (A2pm->A2pm) (middle of chain) | periplasm | - | mrcB or mrcA | -
MLDCP3App: Murein L,D-carboxypeptidase (murein5px3p) (periplasm) | H2O + Two disacharide linked murein units, pentapeptide corsslinked tripeptide (A2pm->A2pm) (middle of chain) => D-Alanyl-D-alanine + Two disacharide linked murein units, tripeptide crosslinked tripeptide (A2pm->A2pm) (middle of chain) | periplasm | 3.4.17.13 | - | -
MDDCP3pp: Murein D,D-carboxypeptidase (murein5p5p) (periplasm) | H2O + Two linked disacharide pentapeptide murein units (uncrosslinked, middle of chain) => D-Alanine + Two linked disacharide pentapeptide and tetrapeptide murein units (uncrosslinked, middle of chain) | periplasm | 3.4.16.4 | dacA or dacB or dacC or dacD | -
MDDCP4pp: Murein D,D-carboxypeptidase (murein5p4p) (periplasm) | H2O + Two linked disacharide pentapeptide and tetrapeptide murein units (uncrosslinked, middle of chain) => D-Alanine + Two linked disacharide tetrapeptide murein units (uncrosslinked, middle of chain) | periplasm | 3.4.16.4 | dacA or dacB or dacC or dacD | -
MLDCP1Bpp: Murein L,D-carboxypeptidase (murein4p4p) (periplasm) | H2O + Two linked disacharide tetrapeptide murein units (uncrosslinked, middle of chain) => D-Alanine + Two linked disacharide tetrapeptide and tripeptide murein units (uncrosslinked, middle of chain) | periplasm | 3.4.17.13 | - | -
MLDCP2Bpp: Murein L,D-carboxypeptidase (murein4p3p) (periplasm) | H2O + Two linked disacharide tetrapeptide and tripeptide murein units (uncrosslinked, middle of chain) => D-Alanine + Two linked disacharide tripeptide murein units (uncrosslinked, middle of chain) | periplasm | 3.4.17.13 | - | -
MLDCP2App: Murein L,D-carboxypeptidase (murein5p5p) (periplasm) | H2O + Two linked disacharide pentapeptide murein units (uncrosslinked, middle of chain) => D-Alanyl-D-alanine + Two linked disacharide pentapeptide and tripeptide murein units (uncrosslinked, middle of chain) | periplasm | 3.4.17.13 | - | -
MDDCP5pp: Murein D,D-carboxypeptidase (murein5p3p) (periplasm) | H2O + Two linked disacharide pentapeptide and tripeptide murein units (uncrosslinked, middle of chain) => D-Alanine + Two linked disacharide tetrapeptide and tripeptide murein units (uncrosslinked, middle of chain) | periplasm | 3.4.16.4 | dacA or dacB or dacC or dacD | -
MPTG2: Murein polymerizing transglycosylase 2 (three linked units) | Two linked disacharide pentapeptide murein units (uncrosslinked, middle of chain) [periplasm] + Undecaprenyl-diphospho-N-acetylmuramoyl-(N-acetylglucosamine)-L-ala-D-glu-meso-2,6-diaminopimeloyl-D-ala-D-ala [cytosol] => H+ [cytosol] + Three linked disacharide pentapeptide murein units (uncrosslinked, middle of chain) [periplasm] + Undecaprenyl diphosphate [cytosol] | several | - | (mrcA and yceN) or (mrcB and yceN) or (yceN and pbpC) | -
MCTP2App: Murein crosslinking transpeptidase 1A:(A2pm->D-ala) (periplasm) | Three linked disacharide pentapeptide murein units (uncrosslinked, middle of chain) => 2 D-Alanine + Three disacharide linked murein units (pentapeptide crosslinked tetrapeptide (A2pm->D-ala) tetrapeptide corsslinked tetrapeptide (A2pm->D-ala)) (middle of chain) | periplasm | - | ftsI or mrdA or mrcA or mrcB | -
MDDCP2pp: Murein D,D-carboxypeptidase (murein5px4px4p) (periplasm) | H2O + Three disacharide linked murein units (pentapeptide crosslinked tetrapeptide (A2pm->D-ala) tetrapeptide corsslinked tetrapeptide (A2pm->D-ala)) (middle of chain) => D-Alanine + Three disacharide linked murein units (tetrapeptide crosslinked tetrapeptide (A2pm->D-ala) & tetrapeptide corsslinked tetrapeptide (A2pm->D-ala)) (middle of chain) | periplasm | 3.4.16.4 | dacA or dacB or dacC or dacD | -